Plb1 (Phospholipase B1, membrane-associated, O54728), Rattus norvegicus

Lipid metabolism enzyme curated in SwissLipids (SLP:000000624). Curated reactions: 16.

- 1-hexadecanoyl-2-(9Z-octadecenoyl)-sn-glycero-3-phosphocholine + H2O => (9Z)-octadecenoate + H+ + 1-hexadecanoyl-sn-glycero-3-phosphocholine [RHEA:38780]
- 1-hexadecanoyl-2-(9Z-octadecenoyl)-sn-glycero-3-phospho-(1'-sn-glycerol) + H2O => H+ + (9Z)-octadecenoate + 1-hexadecanoyl-sn-glycero-3-phospho-(1'-sn-glycerol) [RHEA:40920]
- 1-hexadecanoyl-2-(9Z-octadecenoyl)-sn-glycero-3-phosphoethanolamine + H2O => 1-hexadecanoyl-sn-glycero-3-phosphoethanolamine + H+ + (9Z)-octadecenoate [RHEA:40912]
- 1-O-hexadecyl-2-(9Z-octadecenoyl)-sn-glycero-3-phosphocholine + H2O => (9Z)-octadecenoate + 1-O-hexadecyl-sn-glycero-3-phosphocholine + H+ [RHEA:40916]
- H2O + 1,2-di-(9Z-octadecenoyl)-sn-glycero-3-phosphocholine => (9Z)-octadecenoate + 1-(9Z-octadecenoyl)-sn-glycero-3-phosphocholine + H+ [RHEA:40924]
- 1-hexadecanoyl-sn-glycero-3-phosphocholine + H2O => sn-glycerol 3-phosphate + hexadecanoate + H+ [RHEA:40436]
- 1-octadecanoyl-2-(9Z,12Z-octadecadienoyl)-sn-glycerol + H2O => 1-octadecanoyl-sn-glycerol + (9Z,12Z)-octadecadienoate + H+ [RHEA:40928]
- H2O + 1,3-dihexadecanoyl-2-(9Z-octadecenoyl)-sn-glycerol => H+ + hexadecanoate + 1-hexadecanoyl-2-(9Z)-octadecenoylglycerol [RHEA:40980]
- H2O + 1,3-dihexadecanoyl-2-(9Z-octadecenoyl)-sn-glycerol => H+ + 1,3-dihexadecanoyl-sn-glycerol + (9Z)-octadecenoate [RHEA:40984]
- H2O + 1-hexadecanoyl-2-(9Z-octadecenoyl)-3-octadecanoyl-sn-glycerol => H+ + octadecanoate + 1-hexadecanoyl-2-(9Z-octadecenoyl)-sn-glycerol [RHEA:41112]
- 1-hexadecanoyl-2-(9Z-octadecenoyl)-3-octadecanoyl-sn-glycerol + H2O => hexadecanoate + H+ + 2-(9Z-octadecenoyl)-3-octadecanoyl-sn-glycerol [RHEA:41108]
- H2O + 1-hexadecanoyl-2-(9Z-octadecenoyl)-3-octadecanoyl-sn-glycerol => H+ + 1-hexadecanoyl-3-octadecanoyl-sn-glycerol + (9Z)-octadecenoate [RHEA:41104]
- H2O + 1,2-di-(9Z-octadecenoyl)-sn-glycerol => H+ + 1-(9Z-octadecenoyl)-sn-glycerol + (9Z)-octadecenoate [RHEA:41220]
- 1,2-dihexadecanoyl-sn-glycero-3-phosphocholine + H2O => 1-hexadecanoyl-sn-glycero-3-phosphocholine + hexadecanoate + H+ [RHEA:41224]
- H2O + 2,3-di-(9Z-octadecenoyl)-sn-glycerol => H+ + 3-(9Z-octadecenoyl)-sn-glycerol + (9Z)-octadecenoate [RHEA:42605]
- 1,2,3-tri-(9Z-octadecenoyl)-glycerol + H2O => (9Z)-octadecenoate + di-(9Z)-octadecenoylglycerol + H+ [RHEA:38576]